CitB, Cytochrome P450 (MITE MITE0000426; uniprot UPI0002F6195D, genpept QLH55579.1)

Organism: Myxococcus xanthus DK 1622
Cluster: cittilin A, cittilin B (MIBiG BGC0002043)
Cofactors: Heme, Fe
CitB is a cytochrome P450 monooxygenase that catalyzes the formation biaryl and aryl-oxygen-aryl ether bonds in the core tetrapeptide (YIYY)

Reaction 1: biaryl bond formation, oxidation. CitB catalyzes the oxidative formation of C–C and C–O cross-links within the CitA precursor peptide and MxPep is responsible for maturation of the peptide by removing the leader sequence generating the intermediate product cittilin B.
  CC[C@H](C)[C@H](NC(=O)[C@@H](N)Cc1ccc(O)cc1)C(=O)N[C@@H](Cc1ccc(O)cc1)C(=O)N[C@@H](Cc1ccc(O)cc1)C(=O)O => CC[C@H](C)[C@@H]1NC(=O)[C@@H](N)Cc2ccc(O)c(c2)-c2cc3cc(c2O)Oc2ccc(cc2)C[C@@H](C(=O)O)NC(=O)[C@H](C3)NC1=O [intermediate]
  reaction SMARTS: [#6:1]-[#6:2]-[#6@@:3](-[#6@@:5](/[#6:29](=[#8:30])-[#7:28]-[#6@:27](-[#6:31](-[#7:33]-[#6@@:34](-[#6:38]-[#6:39]1:[#6:44]:[#6:43]:[#6:42](-[#8]):[#6:41]:[#6:40]:1)\[#6:35](-[#8:37])=[#8:36])=[#8:32])/[#6:26]-[#6:24]1:[#6:25]:[#6:19]:[#6:20](:[#6:22]:[#6:23]:1)-[#8:21])-[#7:6]-[#6:7](-[#6@:9](-[#6:11]-[#6:12]1:[#6:18]:[#6:17]:[#6:15](-[#8:16]):[#6:14]:[#6:13]:1)/[#7:10])=[#8:8])\[#6:4]>>[#6:1]-[#6:2]-[#6@@:3](-[#6@:5]1/[#6:29](=[#8:30])-[#7:28]-[#6@@:27]2-[#6:31](-[#7:33]-[#6@@:34](-[#6:38]-[#6:39]3:[#6:40]:[#6:41]:[#6:42](-[#8]-[#6:22]4:[#6:23]:[#6:24](-[#6:26]/2):[#6:25]:[#6:19](:[#6:20]:4-[#8:21])-[#6:17]2:[#6:15](:[#6:14]:[#6:13]:[#6:12](:[#6:18]:2)-[#6:11]-[#6@:9](/[#7:10])-[#6:7](=[#8:8])-[#7:6]-1)-[#8:16]):[#6:43]:[#6:44]:3)\[#6:35](-[#8:37])=[#8:36])=[#8:32])\[#6:4]
  evidence: Heterologous expression, In vitro assay, Knock-out studies; doi:10.1021/acschembio.0c00430

References: doi:10.1021/acschembio.0c00430